Pathway: lipopolysaccharide biosynthesis
Organism: Synechococcus elongatus (strain ATCC 33912 / PCC 7942 / FACHB-805) (Anacystis nidulans R2)

Class: Bacterial outer membrane biogenesis

Member: 2-dehydro-3-deoxyphosphooctonate aldolase, gene kdsA (Synpcc7942_2289), UniProt Q31KV0, EC 2.5.1.55
  D-arabinose 5-phosphate + phosphoenolpyruvate + H2O = 3-deoxy-alpha-D-manno-2-octulosonate-8-phosphate + phosphate [RHEA:14053]
  Location: Cytoplasm
  Evidence for the pathway: by sequence model
Member: 3-deoxy-manno-octulosonate cytidylyltransferase, gene kdsB (Synpcc7942_2290), UniProt Q31KU9, EC 2.7.7.38
  3-deoxy-alpha-D-manno-oct-2-ulosonate + CTP = CMP-3-deoxy-beta-D-manno-octulosonate + diphosphate [RHEA:23448]
  Location: Cytoplasm
  Function: Activates KDO (a required 8-carbon sugar) for incorporation into bacterial lipopolysaccharide in Gram-negative bacteria.
  Evidence for the pathway: by sequence model
